Organism: Homo sapiens
Source: KEGG-PC, pathway

Members (7):
B3GALT6, B3GAT2, B4DT06, B4GALT7, EXT1, EXTL1, EXTL3

Category: Glycosaminoglycan biosynthesis - heparan sulfate